Recent Advances in Postharvest Application of Exogenous Phytohormones for Quality Preservation of Fruits and Vegetables
Recent Advances in Postharvest Application of Exogenous Phytohormones for Quality Preservation of Fruits and Vegetables. Sbulelo Mwelase, et al. Plants (Basel). 2024 Nov;13(22). PMC11598769, F4

The biosynthesis pathway of gibberellins in plants [130]
